Kinetic measurements of one enzymatic reaction
Homo sapiens: enzyme (EC 3.4.22.36).
  forward direction; rate law Michaelis-Menten; recombinant; pH 7.5, 37 °C; kcat/Km(Succinyl-YVAD-7-amino-4-methylcoumarin) 5.8e+04 M^-1 s^-1, Km(Succinyl-YVAD-7-amino-4-methylcoumarin) 6e-06 M, concentration(unknown compound) 4.8e-09 M, kcat 0.35 s^-1, concentration(Succinyl-YVAD-7-amino-4-methylcoumarin) 0.0001 M
  forward direction; rate law Inhibition; recombinant; pH 7.5, 37 °C; concentration(Acetyl-YVAD-aldehyde) 0 to 1e-06 M, concentration(Succinyl-YVAD-7-amino-4-methylcoumarin) 2e-05 M, concentration(unknown compound) 9.6e-11 M, Ki(Acetyl-YVAD-aldehyde) 1e-09 M
  forward direction; rate law Inhibition; recombinant; pH 7.5, 37 °C; concentration(unknown compound) 9.6e-11 M, concentration(Succinyl-YVAD-7-amino-4-methylcoumarin) 2e-05 M, Ki(Acetyl-DEVD-aldehyde) 2e-08 M, concentration(Acetyl-DEVD-aldehyde) 0 to 1e-06 M
Homo sapiens: enzyme (EC 3.4.22.57).
  forward direction; rate law Michaelis-Menten; recombinant; pH 7.5, 37 °C; concentration(Succinyl-YVAD-7-amino-4-methylcoumarin) 0.0004 M, kcat 0.4 s^-1, kcat/Km(Succinyl-YVAD-7-amino-4-methylcoumarin) 4400 M^-1 s^-1, concentration(unknown compound) 3.1e-08 M, Km(Succinyl-YVAD-7-amino-4-methylcoumarin) 9e-05 M
  forward direction; rate law Inhibition; recombinant; pH 7.5, 37 °C; concentration(Acetyl-YVAD-aldehyde) 0 to 1e-06 M, concentration(Succinyl-YVAD-7-amino-4-methylcoumarin) 0.0002 M, Ki(Acetyl-YVAD-aldehyde) 2e-05 M, concentration(unknown compound) 6.2e-10 M
  forward direction; rate law Inhibition; recombinant; pH 7.5, 37 °C; concentration(Succinyl-YVAD-7-amino-4-methylcoumarin) 0.0002 M, concentration(unknown compound) 6.2e-10 M, concentration(Acetyl-DEVD-aldehyde) 0 to 1e-06 M, Ki(Acetyl-DEVD-aldehyde) 0.00015 M
Homo sapiens: enzyme (EC 3.4.22.58).
  forward direction; rate law Michaelis-Menten; recombinant; pH 7.5, 37 °C; concentration(unknown compound) 2.5e-08 M, concentration(Succinyl-YVAD-7-amino-4-methylcoumarin) 0.001 M, Km(Succinyl-YVAD-7-amino-4-methylcoumarin) 0.00086 M
  forward direction; rate law Inhibition; recombinant; pH 7.5, 37 °C; concentration(Acetyl-YVAD-aldehyde) 0 to 1e-06 M, Ki(Acetyl-YVAD-aldehyde) 8e-07 M, concentration(Succinyl-YVAD-7-amino-4-methylcoumarin) 0.0002 M, concentration(unknown compound) 1.7e-09 M
  forward direction; rate law Inhibition; recombinant; pH 7.5, 37 °C; concentration(Acetyl-DEVD-aldehyde) 0 to 1e-06 M, concentration(unknown compound) 1.7e-09 M, Ki(Acetyl-DEVD-aldehyde) 1.4e-06 M, concentration(Succinyl-YVAD-7-amino-4-methylcoumarin) 0.0002 M

Reaction: H2O + Succinyl-YVAD-7-amino-4-methylcoumarin <-> Succinyl-YVAD + 7-Amino-4-methylcoumarin (SABIO-RK)